A lipid-related gene of Macaca mulatta (LIPID MAPS Proteome Database).

Summary: ATP-binding cassette (ABC) multiple drug resistance protein involved in the release of glutathione synthase during oxidative stress [RGD, Feb 2006]
KEGG pathways: ABC transporters; MicroRNAs in cancer; Vitamin digestion and absorption
GO function: ATP binding (IEA); drug transmembrane transporter activity (IDA); efflux transmembrane transporter activity (IDA); glutathione S-conjugate-exporting ATPase activity (IMP); glutathione transmembrane transporter activity (IMP); lipid-transporting ATPase activity (IDA); long-chain fatty acid transporter activity (IDA); oxidoreductase activity (IEA); sphingolipid transporter activity (IMP); xenobiotic-transporting ATPase activity (IDA)
GO process: cell chemotaxis (IMP); daunorubicin transport (IMP); drug export (IDA); drug transmembrane transport (IDA); glutathione transmembrane transport (IMP); negative regulation of neuron death (IMP); phospholipid efflux (IMP); plasma membrane long-chain fatty acid transport (IDA); positive regulation of cell migration (IMP); response to drug (IDA); response to oxidative stress (IMP); transmembrane transport (IDA); xenobiotic transport (IMP)
GO component: basolateral plasma membrane (IDA); cytoplasm (IDA); integral component of plasma membrane (IDA); membrane (IDA); plasma membrane (IDA)
Domains: AAA+ ATPase domain; ABC transporter type 1, transmembrane domain; ABC transporter, conserved site; ABC_transporter-like; Aldo/keto reductase, conserved site; Multi drug resistance-associated protein; P-loop containing nucleoside triphosphate hydrolase

The entry described above is Abcc1, ATP-binding cassette, subfamily C (CFTR/MRP), member 1 (Macaca mulatta).